Level of organisation: Molecular
Cell type: eukaryotic cell
Component: process sodium channel inhibitor activity (GO:0019871), object sodium channel protein type 1 subunit alpha (PR:000002095), action decreased
Downstream events: prolonged, Depolarization of neuronal membrane

Name: modulation, sodium channel
Key event 598, AOP-Wiki

Part of:
- Axonal sodium channel modulation leading to acute mortality (AOP 96, as molecular initiating event)

How it works:
Voltage-gated sodium channels present on neuronal axons open and close by the action of two largely independent gates which operate oppositely according to membrane potential(see Hodgkin-Huxley model; Hodgkin and Huxley, 1952). Pyrethroids primarily act to delay the closing of the sodium channel activation gate (Vijverberg et al., 1982).

How it is measured or detected:
Changes in nerve membrane permeability and kinetic properties of ionic channels can be studied using the voltage clamp or patch clamp technique. Pyrethroid action resulting in prolonged opening of the voltage-gated sodium ion channel is evidenced by the prolonged sodium tail current and subsequent repetitive nerve impulses. The Novascreen assay, NVS_IC_rNaCh_site2, detects sodium channel 1A receptor binding.

References:
Hodgkin, A. L., & AF Huxley, (1952). A quantitative description of membrane current and its application to conduction and excitation in nerve. The Journal of Physiology, 117(4), 500–544.
Vijverberg, HPM, JM Van der Zalm, J Van der Bercken (1982). Similar mode of action of pyrethroids and DDT on sodium channel gaiting in myelinated nerves. Nature, 295 (5850), 601-603.